Curated chemical-gene interactions, Comparative Toxicogenomics Database
Organism: Rattus norvegicus

The compound results in decreased expression of mRNA:
- Gck, Pdx1, Slc2a2 (PMID 19438972)

The compound results in decreased expression of protein:
- Gck, Pdx1, Slc2a2 (PMID 19438972)

Interactions in context:
- [bafilomycin A1 co-treated with EGF protein] results in decreased abundance of the compound (PMID 22689575)
- Cycloheximide inhibits the reaction [[bafilomycin A1 co-treated with EGF protein] results in decreased abundance of the compound] (PMID 22689575)

Effects on cell and tissue processes:
- [5-hydroxypyrazinoic acid affects amino acid biosynthetic process] which results in decreased abundance of the compound, in Serum (PMID 28425350)
- [colistinmethanesulfonic acid affects amino acid biosynthetic process] which results in decreased abundance of the compound, in Kidney (PMID 35189178)
- [methylmercuric chloride affects amino acid biosynthetic process] which affects the abundance of the compound, in Feces (PMID 31918252)
- [Benzo(a)pyrene affects amino acid metabolic process] which results in increased abundance of the compound, in Lung (PMID 36736873)
- [Carticaine affects amino acid metabolic process] which results in increased abundance of the compound, in Schwann Cells, Cell Line, Transformed (PMID 39580065)
- [Clay affects amino acid metabolic process] which results in decreased abundance of the compound, in Kidney (PMID 34517062)
- [Clay affects amino acid metabolic process] which results in increased abundance of the compound, in Serum (PMID 34517062)
- [Clay affects amino acid metabolic process] which results in increased abundance of the compound, in Liver (PMID 34517062)
- [daidzein affects amino acid metabolic process] which results in decreased abundance of the compound, in Plasma (PMID 39954026)
- [ershiwuwei shanhu affects amino acid metabolic process] which results in decreased abundance of the compound, in Liver (PMID 34517062)
- [ershiwuwei shanhu affects amino acid metabolic process] which results in decreased abundance of the compound, in Kidney (PMID 34517062)
- [ershiwuwei shanhu affects amino acid metabolic process] which results in increased abundance of the compound, in Serum (PMID 34517062)
- [Genistein affects amino acid metabolic process] which results in increased abundance of the compound, in Plasma (PMID 39954026)
- [Indomethacin affects amino acid metabolic process] which results in decreased abundance of the compound, in Liver (PMID 36868495)
- [Indomethacin affects amino acid metabolic process] which results in decreased abundance of the compound, in Urine (PMID 36868495)
- [Indomethacin affects amino acid metabolic process] which results in decreased abundance of the compound, in Serum (PMID 36868495)
- [Lidocaine affects amino acid metabolic process] which results in decreased abundance of the compound, in Schwann Cells, Cell Line, Transformed (PMID 39580065)
- [paclobutrazol affects amino acid metabolic process] which results in decreased abundance of the compound, in Serum (PMID 35298131)
- [triptolide affects amino acid metabolic process] which results in increased abundance of the compound, in Serum (PMID 33832337)
- [Carticaine affects amino acid transport] which results in decreased secretion of the compound, in Schwann Cells, Cell Line, Transformed (PMID 39580065)
- [Lidocaine affects amino acid transport] which results in decreased secretion of the compound, in Schwann Cells, Cell Line, Transformed (PMID 39580065)
- [Chlorpyrifos affects metabolic process] which results in decreased abundance of the compound, in Plasma (PMID 32179266)
- [[Dietary Sucrose co-treated with lard] affects metabolic process] which results in increased abundance of the compound, in Serum (PMID 32581811)
- nuciferine inhibits the reaction [[[Dietary Sucrose co-treated with lard] affects metabolic process] which results in increased abundance of the compound], in Serum (PMID 32581811)
- the compound inhibits the reaction [[Glucose results in increased positive regulation of insulin secretion involved in cellular response to glucose stimulus] which results in increased secretion of INS1 protein], in Insulin-Secreting Cells, Cell Line, Tumor (PMID 19438972)

Compound: Leucine (MeSH D007930)
